fmr1 (ZFIN:ZDB-GENE-020731-6)
Organism: Danio rerio
Type: Gene Ontology causal activity model

Annotated activities:
- fmr1 acts causally upstream of or within cartilage development [mutant phenotype: PMID 17065172]
- fmr1 acts causally upstream of or within regulation of mRNA modification [mutant phenotype: PMID 26637167]
- fmr1 acts causally upstream of or within neural crest cell fate specification [mutant phenotype: PMID 17065172]
- fmr1 acts causally upstream of or within brain development [mutant phenotype: PMID 17065172]
- fmr1 acts causally upstream of or within neuron projection morphogenesis [mutant phenotype: PMID 17065172]
- fmr1 acts causally upstream of or within branching morphogenesis of a nerve [mutant phenotype: PMID 17065172]
- fmr1 acts causally upstream of or within cognition [mutant phenotype: PMID 23536755]
- fmr1 acts causally upstream of or within forebrain-midbrain boundary formation [mutant phenotype: PMID 17065172]
Other statements:
- fmr1 (located in nucleus) [direct assay: PMID 15818485]